Enzyme: MAPK7
Species: Mus musculus
Database: iPTMnet
Note: the organism is that of the substrates

Substrates (phosphorylation sites) (1):
- Nfatc4 (nuclear factor of activated T cells, cytoplasmic, calcineurin dependent 4): S168 (UniProt); S170 (UniProt); PMID 18691762
